Caption: β-Glucan stimulates pentose phosphate pathway (PPP), NADPH production, and glycogen synthesis in UK021 CA tissue slices. PPP metabolite analysis by IC-FTMS is as described in . NADPH was analyzed by liquid chromatography (LC)-FTMS, whereas glycogen was quantified by 1H NMR, as described in Methods. 13C-ribose enrichment in NADPH was estimated from the enrichment sum of 13C5- + 13C10-isotopologues, whereas 13C-ring (adenine) enrichment in NADPH was derived from the enrichment sum of the remaining 13C-isotopologues (). •, 12C; •, 13C; R5P, ribose-5-phosphate; X5P, xylulose-5-phosphate; Sed7P, sedoheptulose-7-phosphate; Gly3P, glyceraldehyde-3-phosphate; E4P, erythrose-4-phosphate; F6P, fructose-6-phosphate; G6P, glucose-6-phosphate; G1P, glucose-1-phosphate; Glyc, glycogen; G6PDH, glucose-6-phosphate dehydrogenase; TK, transketolase; TA, transaldolase. The green dashed curves denote C–C bond break in TA reaction, and the green arrows delineate the addition of the 13C3- and 13C1-3 carbon fragment to the unlabeled E4P to form 13C3- and 13C1-Sed7P, which represent contributions from the nonoxidative branch of PPP. This contribution was minimal because of the very low level of 13C3- and 13C1-Sed7P species in E. Comparing WGP- versus control-treated CA tissue slices, WGP enhanced buildup of PPP-specific intermediates 13C7-Sed7P (E)/13C4-E4P (F) and NADPH (product of the oxidative branch, C) was evident. This supports stimulation of the oxidative branch of PPP. Likewise, enhanced buildup of glycogen precursor 13C6-G1P (H) and 13C-glycogen (I) by WGP was observed in the CA tissue slice. In contrast, PPP metabolites, NADPH, and glycogen metabolites responded negatively to WGP in the NC tissue slice.
Paper: Distinctly perturbed metabolic networks underlie differential tumor tissue damages induced by immune modulator β-glucan in a two-case ex vivo non-small-cell lung cancer study. Teresa W.-M. Fan, et al. Cold Spring Harb Mol Case Stud. 2016 Jul;2(4):a000893. PMC4990809, F4
Pathway figure: Beta-Glucan stimulates pentose phosphate pathway (PPP), NADPH production, and glycogen synthesis in UK021 CA tissue slices
